AKR1B10: pathway-derived functional interactions
Reactome functional interaction network. Organism: Homo sapiens.

AKR1B10 acts on [catalysis] RBP2.